Organism: Homo sapiens

Regulation collected from pathway and interaction resources:
1. KLK3 (Prostate-specific antigen) activates [this gene product] [HPRD, Wang; PMID 11027412, 9092810]
2. PRKCA (Protein kinase C alpha type) acts on [this gene product] [HPRD, PhosphoPoint, SPIKE; PMID 12399526, 16713569]
3. GATA1 (Erythroid transcription factor) induces transcription of [this gene product] [TRRUST, DoRothEA confidence D; PMID 18602691]
4. Binding partners, no direction known: SEMG2 [BioGRID, HPRD, SPIKE; PMID 9523691, 16713569]; TGM1 [HPRD, SPIKE; PMID 9523691, 16713569]; UBQLN4 [HPRD, SPIKE; PMID 16713569]

Intercellular roles and location: ecm, extracellular, intracellular, secreted

Target: SEMG1
Identifier: P04279
Protein name: Semenogelin-1